Pathway: urea degradation
Organism: Bordetella pertussis (strain Tohama I / ATCC BAA-589 / NCTC 13251)

Class: Nitrogen metabolism

Sub-pathway: CO(2) and NH(3) from urea (urease route)
Step 1 of 1: Urease subunit gamma, gene ureA (BP3171), UniProt Q7VUD0, EC 3.5.1.5
  urea + 2 H2O + H(+) = hydrogencarbonate + 2 NH4(+) [RHEA:20557]
  Location: Cytoplasm
  Evidence for the pathway: by sequence model
Step 1 of 1: Urease subunit beta, gene ureB (BP3169), UniProt Q7VUD2, EC 3.5.1.5
  urea + 2 H2O + H(+) = hydrogencarbonate + 2 NH4(+) [RHEA:20557]
  Location: Cytoplasm
  Evidence for the pathway: by sequence model
Step 1 of 1: Urease subunit alpha, gene ureC (BP3168), UniProt Q7VUD3, EC 3.5.1.5
  urea + 2 H2O + H(+) = hydrogencarbonate + 2 NH4(+) [RHEA:20557]
  Cofactors: Ni cation
  Location: Cytoplasm
  Evidence for the pathway: by sequence model
